TPX2: innate immunity interactions
Curated in InnateDB. Organism: Homo sapiens.

- SIAH2 interacts with TPX2 (physical association). two hybrid, PMID 17716627; anti tag coimmunoprecipitation, kidney cell line, PMID 17716627; affinity chromatography technology, PMID 17716627